Kinetic measurements of one enzymatic reaction
SARS coronavirus: SARS coronavirus main proteinase (EC 3.4.22.69), 1a (P0C6U8), rep (P0C6X7). Source: Increase of SARS-CoV 3CL peptidase activity due to macromolecular crowding effects in the milieu composition (PMID 21087086).
  forward direction; activated by Sodium sulfate; rate law Michaelis-Menten; recombinant; pH 7.5, 25 °C; Km(ABZ-LYQPPQTSITSAVLQSGFRK(DNP)-NH2) 5e-07 ± 2e-07 M, concentration(Sodium sulfate) 1 M, concentration(unknown compound) 5e-08 M, kcat/Km(ABZ-LYQPPQTSITSAVLQSGFRK(DNP)-NH2) 5.6e+05 M^-1 s^-1, kcat 0.28 ± 0.03 s^-1
SARS coronavirus: SARS coronavirus main proteinase (EC 3.4.22.69), rep (P0C6X7), 1a (P0C6U8). Source: Increase of SARS-CoV 3CL peptidase activity due to macromolecular crowding effects in the milieu composition (PMID 21087086).
  forward direction
  values for wildtype 3CLpro (aa 3241-3546), pH 7.5, 25.0 °C: Km(ABZ-LYQPPQTSITSAVLQSGFRK(DNP)-NH2) 5e-07 M, kcat(ABZ-LYQPPQTSITSAVLQSGFRK(DNP)-NH2) 0.28 s^-1, kcat/Km(ABZ-LYQPPQTSITSAVLQSGFRK(DNP)-NH2) 5.6e+05 M^-1 s^-1, kcat/Km(ABZ-LYQPPQTSITSAVLQSGFRK(DNP)-NH2) 2600 M^-1 s^-1

Reaction: H2O + ABZ-LYQPPQTSITSAVLQSGFRK(DNP)-NH2 <-> SGFRK(DNP)-NH2 + ABZ-LYQPPQTSITSAVLQ (SABIO-RK)